Organism: Homo sapiens
Source: CORUM
Cell line: in vitro
Purification: two hybrid; gst pull down
Reference: PMID 7481822

Subunits (2):
- NCOA1 (nuclear receptor coactivator 1): Nuclear receptor coactivator 1
- PGR (progesterone receptor): Progesterone receptor

Complex: NCOA1-PGR complex
Synonyms: SRC1-PGR complex
Functions: nucleus; positive regulation of DNA-templated transcription; cellular response to progesterone stimulus
Drugs: Using gene expression experiments in yeast, it was shown that progesterone increases the activity of the NCOA1-PGR complex (PMID: 7481822). Mifepristone (RU486) inhibits transactivation activity of the protein complex.
